MNXR169962: reaction in the MetaNetX namespace

Reaction: reduced [flavodoxin] (MNXM1090175) + a (7R,8R)-7,8-dihydroxy-C2-C8-saturated long-chain fatty acyl-[ACP] (MNXM1090643) + O2 (MNXM735438) = oxidized [flavodoxin] (MNXM1090176) + 7-oxoheptanoyl-[ACP] (MNXM1090644) + a fatty aldehyde (MNXM53135) + 2 H2O (WATER)
Not balanced or not checked.
Compounds:
- reduced [flavodoxin] (MNXM1090175; rheaG:10622)
- a (7R,8R)-7,8-dihydroxy-C2-C8-saturated long-chain fatty acyl-[ACP] (MNXM1090643; rheaG:13419)
- O2 (MNXM735438; chebi:15379), O2, charge 0, SMILES O=O
- oxidized [flavodoxin] (MNXM1090176; rheaG:10623)
- 7-oxoheptanoyl-[ACP] (MNXM1090644; rheaG:13420)
- a fatty aldehyde (MNXM53135; chebi:35746), CHO*, charge 0, SMILES [*]C=O
- H2O (WATER; mnx:WATER), H2O, charge 0, SMILES [H]O[H]

The same reaction in each source database:
- Rhea 52980: a (7R,8R)-7,8-dihydroxy-C2-C8-saturated long-chain fatty acyl-[ACP] + reduced [flavodoxin] + O2 = 7-oxoheptanoyl-[ACP] + a fatty aldehyde + oxidized [flavodoxin] + 2 H2O + H(+)
